Organism: Homo sapiens

Regulation collected from pathway and interaction resources:
- AR (Androgen receptor) regulates transcription of [this gene product] [HTRIdb; PMID 20610535]
- Binding partners, no direction known: CDC73 [HPRD, SPIKE; PMID 16169070]

Intercellular roles and location: intracellular

Target: PITHD1
Identifier: Q9GZP4
Protein name: PITH domain-containing protein 1